# Ntn3
Organism: Mus musculus
Protein name: Netrin-3

Receptors in cell-cell communication lists:
1. Neo1 (Neogenin): listed by CellTalkDB, ConnectomeDB2025, LIANA mouse consensus, NicheNet v1, OmniPath ligrecextra; inferred from the human pair; stimulation; PMID 15520228, 10366627, 28245592
2. Cdon (Cell adhesion molecule-related/down-regulated by oncogenes): listed by LIANA mouse consensus, NicheNet v1, OmniPath ligrecextra; stimulation; PMID 15520228
3. Dcc (Netrin receptor DCC): listed by CellTalkDB, ConnectomeDB2025; inferred from the human pair; PMID 10366627
4. Unc5a (Netrin receptor UNC5A): listed by ConnectomeDB2025, NicheNet v1; inferred from the human pair; predicted; PMID 10366627
5. Unc5c (Netrin receptor UNC5C): listed by ConnectomeDB2025, NicheNet v1; predicted; PMID 10366627
6. Acvr1b (Activin receptor type-1B): listed by NicheNet v1; predicted
7. Acvr1c (Activin receptor type-1C): listed by NicheNet v1; predicted
8. Boc (Brother of CDO): listed by NicheNet v1; predicted
9. Notch1 (Neurogenic locus notch homolog protein 1): listed by NicheNet v1; predicted
10. Notch2 (Neurogenic locus notch homolog protein 2): listed by NicheNet v1; predicted
11. Notch3 (Neurogenic locus notch homolog protein 3): listed by NicheNet v1; predicted
12. Ptch1 (Protein patched homolog 1): listed by NicheNet v1; predicted
13. Ptch2 (Protein patched homolog 2): listed by NicheNet v1; predicted
14. Robo2 (Roundabout homolog 2): listed by NicheNet v1; predicted
15. Tgfbr1 (TGF-beta receptor type-1): listed by NicheNet v1; predicted
16. Unc5b (Netrin receptor UNC5B): listed by ConnectomeDB2025; inferred from the human pair; PMID 10366627